BEND4
Organism: Homo sapiens
Identifier: Q6ZU67
Protein name: BEN domain-containing protein 4

Regulation collected from pathway and interaction resources:
- ATM (Serine-protein kinase ATM) acts on BEND4 [SPIKE; PMID 17525332]

Intercellular roles and location: intracellular